Organism: Solanum lycopersicum
Source: GreenCells
Tissue: shoot apex

Published markers (8):
- KN1 (homeotic protein knotted-1):  -
- KN4 (knotted homeodomain protein 4):  -
- LOC101254980 (cytochrome P450 78A7):  -
- LOC101258933 (cytochrome P450 78A5-like):  -
- LOC101261750 (cytochrome P450 78A3):  -
- Solyc10g009310.4:  -
- T6 (class I knotted-like homeodomain protein):  -
- TKn3 (knotted 3 protein):  -

Cell type: Meristem, shoot apex
